Type: protein
Organism: Homo sapiens

Curated causal relations that act on it:
- DNM2 (Dynamin-2) up-regulates [this protein] by binding.
  Evidence (PMID 17257598; Homo sapiens): Dynamin bind directly to the sh3 domain of myo1e / an intriguing possibility is that binding of dynamin and synaptojanin to myo1e tail may activate motor activity since it has been demonstrated that myo1e atpase activity is autoinhibited by its sh3 domain
- GSK3B (Glycogen synthase kinase-3 beta) up-regulates the activity of [this protein] by phosphorylation.
  Evidence (PMID 24901984; Homo sapiens): Here, we report that at early G1 the glycogen synthase kinase 3β phosphorylates and stabilizes Nuclear myosin 1c, allowing for Nuclear myosin 1c association with the chromatin.

Regulated entity: MYO1C
Identifier: O00159
Protein name: Unconventional myosin-Ic